Phospholemman (PLM)
Organism: Homo sapiens
Source: TCDB, family

Members (8):
FXYD1, FXYD2, FXYD3, FXYD4, FXYD5, FXYD6, FXYD7, S4R445